Organism: Corynebacterium glutamicum ATCC 13032
Source: CoryneRegNet 7

Activated targets (2):
Operon starting at cg2202
  - cg2202: site gcagtacgaccaaagtcggattcgc, experimental, PMID 23038807
  - cg2204: experimental, PMID 23038807

Repressed targets (1):
- cgtR11 (cg3247): site aaggctagactaaagtacgattcat, experimental, PMID 23038807

Regulon: cg2200 regulon
